Telomere Maintenance

Organism: Homo sapiens
Source: Reactome R-HSA-157579; GO: telomere maintenance (GO:0000723)

Parent pathway: Chromosome Maintenance
Child pathways:
- Packaging Of Telomere Ends
- Extension of Telomeres
- Inhibition of DNA recombination at telomere

Telomeres are protein-DNA complexes at the ends of linear chromosomes that are important for genome stability. Telomeric DNA in humans, as in many eukaryotic organisms, consists of tandem repeats (Blackburn and Gall 1978; Moyzis et al. 1988; Meyne et al. 1989). The repeats at human telomeres are composed of TTAGGG sequences and stretch for several kilobase pairs. Another feature of telomeric DNA in many eukaryotes is a G-rich 3' single strand overhang, which in humans is estimated to be approximately 50-300 bases long (Makarov et al. 1997; Wright et al. 1997; Huffman et al. 2000). Telomeric DNA isolated from humans and several other organisms can form a lasso-type structure called a t-loop in which the 3' single-strand end is presumed to invade the double stranded telomeric DNA repeat tract (Griffith et al. 1999). Telomeric DNA is bound by multiple protein factors that play important roles in regulating telomere length and in protecting the chromosome end from recombination, non-homologous end-joining, DNA damage signaling, and unregulated nucleolytic attack (reviewed in de Lange 2005).
DNA attrition can occur at telomeres, which can impact cell viability. Attrition can occur owing to the "end-replication problem", a consequence of the mechanism of lagging-strand synthesis (Watson 1972; Olovnikov 1973). Besides incomplete replication, nucleolytic processing also likely contributes to telomere attrition (Huffman et al. 2000). If telomeres become critically shortened, replicative senescence can result (Harley et al. 1990). Thus, in order to undergo multiple divisions, cells need a mechanism to replenish the sequence at their chromosome ends.
The primary means for maintaining the sequence at chromosome ends in many eukaryotic organisms, including humans, is based on telomerase (Greider and Blackburn, 1985; Morin 1989). Telomerase is a ribonucleoprotein complex minimally composed of a conserved protein subunit containing a reverse transcriptase domain (telomerase reverse transcriptase, TERT) (Lingner et al. 1997; Nakamura et al. 1997) and a template-containing RNA (telomerase RNA component, TERC, TR, TER) (Greider and Blackburn, 1987; Feng et al 1995). Telomerase uses the RNA template to direct addition of multiple tandem repeats to the 3' G-rich single strand overhang. Besides extension by telomerase, maintenance of telomeric DNA involves additional activities, including C-strand synthesis, which fills in the opposing strand, and nucleolytic processing, which likely contributes to the generation of the 3' overhang.
Evidence (PubMed): 2463488, 7544491, 4507727, 14685173, 9110970, 9353250, 642006, 3413114, 9054505, 2780561, 3907856, 15189140, 4754905, 16166375, 9252327, 2805070, 2342578

Participating genes (sub-pathways included) (93): ACD, ANKRD28, ATRX, BLM, CCNA1, CCNA2, CDK2, CHTF18, CHTF8, CTC1, DAXX, DKC1, DNA2, DSCC1, FEN1, GAR1, H2AB1, H2AC14, H2AC18, H2AC20, H2AC4, H2AC6, H2AC7, H2AJ, H2AX, H2AZ2, H2BC1, H2BC11, H2BC12, H2BC12L, H2BC13, H2BC14, H2BC15, H2BC17, H2BC21, H2BC26, H2BC3, H2BC4, H2BC5, H2BC9, H3-3A, H3-4, H4C1, LIG1, NHP2, NOP10, PCNA, PIF1, POLA1, POLA2, POLD1, POLD2, POLD3, POLD4, POLR2A, POLR2B, POLR2C, POLR2D, POLR2E, POLR2F, POLR2G, POLR2H, POLR2I, POLR2J, POLR2K, POLR2L, POT1, PPP6C, PPP6R3, PRIM1, PRIM2, RFC1, RFC2, RFC3, RFC4, RFC5, RPA1, RPA2, RPA3, RTEL1, RUVBL1, RUVBL2, SHQ1, STN1, TEN1, TERC, TERF1, TERF2, TERF2IP, TERT, TINF2, WRAP53, WRN